Type: protein
Organism: Homo sapiens

Curated causal relations that act on it:
SPRY4 (Protein sprouty homolog 4) increases the expression of [this protein] by transcriptional regulation (indirect).
  Evidence (PMID 20501643; Homo sapiens, non-small cell lung cancer cell): When Spry4 was stably transfected into H157 and H2122 NSCLC cell lines, decreased migration and invasion were observed. Matrix metalloproteinase-9 activity was decreased, and the expression of matrix metalloproteinase inhibitors TIMP1 and [this protein] were increased. Stable expression of Spry4 led to reduced cell growth and reduced anchorage-independent growth in NSCLC cell lines, along with upregulation of tumor suppressors p53 and p21.

Regulated entity: CD82
Identifier: P27701
Protein name: CD82 antigen